Organism: Homo sapiens
Source: CollecTRI2
Regulator class: DNA-binding transcription factor
Content: signed links from curated resources and from text mining of abstracts (ExTRI2); counts in brackets are statements of an increase or a decrease

Activated targets (2):
- JAK2 (Janus kinase 2): ExTRI2; PMID 34691358
- STAT3 (signal transducer and activator of transcription 3): ExTRI2; PMID 34691358

Regulator: THAP9 (THAP domain containing 9)
